Reaction: Dichloroacetate <-> Dichloroacetate (SABIO-RK)

Mus musculus: enzyme, Slc16a1 (P53986). Source: The kinetics, substrate and inhibitor specificity of the lactate transporter of Ehrlich-Lettre tumour cells studied with the intracellular pH indicator BCECF (PMID 7818477).
  - Dichloroacetate => Dichloroacetate; tissue Ehrlich ascites tumor cell; pH 7.4, 25 °C; Km(Dichloroacetate) 0.0006 ± 9e-05 M, rate const. 0.007667 ± 0.00055 s^-1, Vmax 0.0001783 ± 4.45e-05 M s^-1, concentration(Dichloroacetate) 0.0005 to 0.01 M
Rattus norvegicus: enzyme, Slc16a1 (P53987). Source: The kinetics, substrate, and inhibitor specificity of the monocarboxylate (lactate) transporter of rat liver cells determined using the fluorescent intracellular pH indicator, 2',7'-bis(carboxyethyl)-5(6)-carboxyfluorescein (PMID 8557697).
  - Dichloroacetate => Dichloroacetate; tissue hepatocyte; rate law Michaelis-Menten; pH 7.4, 25 °C; Km(Dichloroacetate) 0.00026 ± 4e-05 M, Vmax 0.00017 ± 1.333e-05 M s^-1
  - Dichloroacetate => Dichloroacetate; tissue hepatocyte; rate law Michaelis-Menten; pH 7.4, 4 °C; Km(Dichloroacetate) 0.0002 to 0.00026 M